2-methoxyacetaldehyde
Mesocricetus auratus, Comparative Toxicogenomics Database, MeSH C049826

2-methoxyacetaldehyde results in decreased activity of protein:
- ODC1 (PMID 10221278)

Interactions in context:
- 2-methoxyacetaldehyde promotes the reaction [Tetradecanoylphorbol Acetate results in increased expression of BCL2 protein] (PMID 10221278)
- 2-methoxyacetaldehyde promotes the reaction [Tetradecanoylphorbol Acetate results in increased expression of and results in increased activity of ODC1 protein] (PMID 10221278)
